# SHN1 regulon

Organism: Arabidopsis thaliana
Source: ATRM (Arabidopsis Transcriptional Regulatory Map)

Activated targets (3):
- KCS1 (AT1G01120), 3-ketoacyl-CoA synthase 1: PMID 17449808
- CER1 (AT1G02205), Fatty acid hydroxylase superfamily: PMID 17449808, 16415209
- CER2 (AT4G24510), HXXXD-type acyl-transferase family protein: PMID 17449808

Regulator gene: AT1G15360, Integrase-type DNA-binding superfamily protein
